Organism: Escherichia coli K-12 MG1655
Source: RegulonDB 14.5
Location: 2071317-2074658, forward strand
Promoter sequences: the transcription start is the capital letter

Genes in order:
1. isrC (b4435): CP4-44 prophage; small RNA IsrC
2. flu (b2000): CP4-44 prophage; self recognizing antigen 43 (Ag43) autotransporter

Transcription units:
- isrC. Weak evidence.
- flu, from promoter flup1, start -65 from flu, sequence gaacaacagaaccacaattcagaaactcccacagccggacctccggcactgtaaccctttAcctgccggtatccacgtttg. Weak evidence.
- flu, from promoter flup2, start -36 from flu, sequence cacagccggacctccggcactgtaaccctttacctgccggtatccacgtttgtgggtaccGgcttttttattcaccctcaa. Weak evidence.
- isrC, flu, from promoter flup (sigma70), start 0 from isrC, sequence aagcactgttttcgttactgtctctcttgtccgtgcaatagctcaataatagaataaaacGatcaatatctattttatcga; activated by YdcI, DksA, ppGpp; repressed by OxyR; ends at a mapped terminator. Weak evidence, PMID 10094691, 11972787, 11972788, 24039985, 16352847, 12374860.

Operon: isrC-flu
